A compound

Properties
  Formula: C20H30O5
  Exact mass: 350.2093
  Mol weight: 350.45

Classification
  Phytochemical compounds > Terpenoids > Diterpenoids (C20) > Labdanes

The compound described above: Andrographolide
KEGG compound C20214

Cross-references
  CAS: 5508-58-7
  PubChem: 163311957
  KNApSAcK: C00023362
